A KEGG ortholog group

Functional classification
  KEGG Orthology (KO) > Brite Hierarchies > Protein families: genetic information processing > Transcription factors
  Transcription factors > Prokaryotic type > Helix-turn-helix > LacI family

This ortholog is LacI family transcriptional regulator, fructose operon transcriptional repressor.
KEGG ortholog K03435
Symbol: fruR1, fruR

Genes in model organisms
  Escherichia coli K-12 MG1655: cra
  Pseudomonas aeruginosa PAO1: fruR

Cross-references
  COG: COG1609
